interleukin 5 (IL5)
Organism: Homo sapiens

Receptors in cell-cell communication lists:
- IL5RA (Interleukin-5 receptor subunit alpha): listed by Kirouac 2010